CD79B (Homo sapiens): relations recorded in Comparative Toxicogenomics Database
This database curates links between chemicals and genes. Its gene-to-gene pairs are inferred by rule, often only because both genes are linked to the same chemical, so the cited papers may not show a direct effect.

CD79B has its expression controlled by PPARA [PMID 19710929].
CD79B is affected by S-(1,2-dichlorovinyl)-L-cysteine [PMID 35811015]; aflatoxin B1 [PMID 30157460]; aldehyde [PMID 25014914]; all-trans-retinoic acid [PMID 33167477]; benzo[a]pyrene [PMID 27901495]; butanal [PMID 26079696]; lipopolysaccharide [PMID 35811015]; pentanal [PMID 26079696]; perfluorooctanoic acid [PMID 36326898]; pirinixic acid [PMID 19710929]; propanal [PMID 26079696]; protein kinase inhibitor [PMID 28003376]; valproic acid [PMID 25979313, 29154799].